Pathway figure: Viruses can target the Sumo pathway to disrupt PML-NBs
Paper: Sumo and the cellular stress response. Jorrit M. Enserink. Cell Div. 2015;10:4. PMC4476178, F3
Possible Homo sapiens genes, matched automatically to the figure's text: TP53, UBE2I, PML

Caption: Viruses can target the Sumo pathway to disrupt PML-NBs. a, Several components of PML-NBs are targets of Sumo, and multiple Sumo-SIM interactions may promote complex stability. b, The HSV viral protein ICP0 can function as a STUBL to degrade sumoylated PML, thereby disrupting structural integrity of PML-NBs
